Hierarchy: Enzymes (part 30 of 31)
KEGG BRITE hierarchy ko01000

[6. Ligases]
    6.1.1.1 tyrosine---tRNA ligase
      K01866 YARS, tyrS; tyrosyl-tRNA synthetase [EC:6.1.1.1]
    6.1.1.2 tryptophan---tRNA ligase
      K01867 WARS, trpS; tryptophanyl-tRNA synthetase [EC:6.1.1.2]
    6.1.1.3 threonine---tRNA ligase
      K01868 TARS, thrS; threonyl-tRNA synthetase [EC:6.1.1.3]
    6.1.1.4 leucine---tRNA ligase
      K01869 LARS, leuS; leucyl-tRNA synthetase [EC:6.1.1.4]
    6.1.1.5 isoleucine---tRNA ligase
      K01870 IARS, ileS; isoleucyl-tRNA synthetase [EC:6.1.1.5]
    6.1.1.6 lysine---tRNA ligase
      K04566 lysK; lysyl-tRNA synthetase, class I [EC:6.1.1.6]
      K04567 KARS, lysS; lysyl-tRNA synthetase, class II [EC:6.1.1.6]
    6.1.1.7 alanine---tRNA ligase
      K01872 AARS, alaS; alanyl-tRNA synthetase [EC:6.1.1.7]
    6.1.1.9 valine---tRNA ligase
      K01873 VARS, valS; valyl-tRNA synthetase [EC:6.1.1.9]
    6.1.1.10 methionine---tRNA ligase
      K01874 MARS, metG; methionyl-tRNA synthetase [EC:6.1.1.10]
    6.1.1.11 serine---tRNA ligase
      K01875 SARS, serS; seryl-tRNA synthetase [EC:6.1.1.11]
    6.1.1.12 aspartate---tRNA ligase
      K01876 DARS2, aspS; aspartyl-tRNA synthetase [EC:6.1.1.12]
      K22503 DARS1; aspartyl-tRNA synthetase [EC:6.1.1.12]
      K24278 ERDS; ergosteryl-3beta-O-L-aspartate synthase [EC:6.1.1.12 2.3.2.37]
    6.1.1.13 D-alanine---poly(phosphoribitol) ligase
      K03367 dltA; D-alanine--poly(phosphoribitol) ligase subunit 1 [EC:6.1.1.13]
      K14188 dltC; D-alanine--poly(phosphoribitol) ligase subunit 2 [EC:6.1.1.13]
    6.1.1.14 glycine---tRNA ligase
      K01878 glyQ; glycyl-tRNA synthetase alpha chain [EC:6.1.1.14]
      K01879 glyS; glycyl-tRNA synthetase beta chain [EC:6.1.1.14]
      K01880 GARS, glyS1; glycyl-tRNA synthetase [EC:6.1.1.14]
      K14164 glyQS; glycyl-tRNA synthetase [EC:6.1.1.14]
    6.1.1.15 proline---tRNA ligase
      K01881 PARS, proS; prolyl-tRNA synthetase [EC:6.1.1.15]
      K14163 EPRS; bifunctional glutamyl/prolyl-tRNA synthetase [EC:6.1.1.17 6.1.1.15]
    6.1.1.16 cysteine---tRNA ligase
      K01883 CARS, cysS; cysteinyl-tRNA synthetase [EC:6.1.1.16]
      K01884 cysS1; cysteinyl-tRNA synthetase, unknown class [EC:6.1.1.16]
    6.1.1.17 glutamate---tRNA ligase
      K01885 EARS, gltX; glutamyl-tRNA synthetase [EC:6.1.1.17]
      K14163 EPRS; bifunctional glutamyl/prolyl-tRNA synthetase [EC:6.1.1.17 6.1.1.15]
    6.1.1.18 glutamine---tRNA ligase
      K01886 QARS, glnS; glutaminyl-tRNA synthetase [EC:6.1.1.18]
    6.1.1.19 arginine---tRNA ligase
      K01887 RARS, argS; arginyl-tRNA synthetase [EC:6.1.1.19]
    6.1.1.20 phenylalanine---tRNA ligase
      K01889 FARSA, pheS; phenylalanyl-tRNA synthetase alpha chain [EC:6.1.1.20]
      K01890 FARSB, pheT; phenylalanyl-tRNA synthetase beta chain [EC:6.1.1.20]
    6.1.1.21 histidine---tRNA ligase
      K01892 HARS, hisS; histidyl-tRNA synthetase [EC:6.1.1.21]
    6.1.1.22 asparagine---tRNA ligase
      K01893 NARS, asnS; asparaginyl-tRNA synthetase [EC:6.1.1.22]
    6.1.1.23 aspartate---tRNAAsn ligase
      K09759 aspC, aspS; nondiscriminating aspartyl-tRNA synthetase [EC:6.1.1.23]
    6.1.1.24 glutamate---tRNAGln ligase
      K09698 gltX; nondiscriminating glutamyl-tRNA synthetase [EC:6.1.1.24]
    6.1.1.26 pyrrolysine---tRNAPyl ligase
      K11627 pylS; pyrrolysyl-tRNA synthetase [EC:6.1.1.26]
    6.1.1.27 O-phospho-L-serine---tRNA ligase
      K07587 sepRS; O-phosphoseryl-tRNA synthetase [EC:6.1.1.27]
  6.1.2 acid-alcohol ligases (ester synthases)
    6.1.2.1 D-alanine---(R)-lactate ligase
      K15739 vanB, vanA, vanD; D-alanine---(R)-lactate ligase [EC:6.1.2.1]
    6.1.2.2 nebramycin 5' synthase
      K20579 tobZ; nebramycin 5' synthase [EC:6.1.2.2]
  6.1.3 Cyclo-ligases
    6.1.3.1 olefin beta-lactone synthetase
      K22319 oleC; olefin beta-lactone synthetase [EC:6.1.3.1]
      K25044 oleBC; cis-3-alkyl-4-acyloxetan-2-one decarboxylase / olefin beta-lactone synthetase [EC:4.1.1.114 6.1.3.1]
    6.1.3.2 N-acyl-2-dehydroaromatic-amino-acid cyclase
6.2 Forming carbon-sulfur bonds
  6.2.1 Acid-thiol ligases
    6.2.1.1 acetate---CoA ligase
      K01895 ACSS1_2, acs; acetyl-CoA synthetase [EC:6.2.1.1]
      K01913 AAE7, ACN1; acetate/butyrate---CoA ligase [EC:6.2.1.1 6.2.1.2]
      K24907 DIP2A; disco-interacting protein 2 homolog A [EC:6.2.1.1]
    6.2.1.2 medium-chain acyl-CoA ligase
      K01896 ACSM; medium-chain acyl-CoA synthetase [EC:6.2.1.2]
      K01913 AAE7, ACN1; acetate/butyrate---CoA ligase [EC:6.2.1.1 6.2.1.2]
      K23617 ACSF2; medium-chain acyl-CoA ligase, mitochondrial [EC:6.2.1.2]
      K23618 AAE11_12; acyl-activating enzyme 11/12 [EC:6.2.1.2 6.2.1.-]
      K23756 ACSM1, LAE; medium-chain acyl-CoA ligase / lipoate-activating enzyme [EC:6.2.1.2]
      K28328 K28328; (3R)-beta-phenylalanine---CoA ligase / medium-chain acyl-CoA ligase [EC:6.2.1.78 6.2.1.2]
    6.2.1.3 long-chain-fatty-acid---CoA ligase
      K01897 ACSL, fadD; long-chain-fatty-acid---CoA ligase [EC:6.2.1.3]
      K08746 SLC27A2, FACVL1, FATP2; solute carrier family 27 (fatty acid transporter), member 2 [EC:6.2.1.- 6.2.1.3]
      K15013 ACSBG; long-chain-fatty-acid---CoA ligase [EC:6.2.1.3]
      K28161 fadD13; long-chain-fatty-acid---CoA ligase [EC:6.2.1.3]
    6.2.1.4 succinate---CoA ligase (GDP-forming)
      K01899 LSC1; succinyl-CoA synthetase alpha subunit [EC:6.2.1.4 6.2.1.5]
      K01900 LSC2; succinyl-CoA synthetase beta subunit [EC:6.2.1.4 6.2.1.5]
    6.2.1.5 succinate---CoA ligase (ADP-forming)
      K01899 LSC1; succinyl-CoA synthetase alpha subunit [EC:6.2.1.4 6.2.1.5]
      K01900 LSC2; succinyl-CoA synthetase beta subunit [EC:6.2.1.4 6.2.1.5]
      K01902 sucD; succinyl-CoA synthetase alpha subunit [EC:6.2.1.5]
      K01903 sucC; succinyl-CoA synthetase beta subunit [EC:6.2.1.5]
    6.2.1.6 glutarate---CoA ligase
    6.2.1.7 cholate---CoA ligase
      K08748 SLC27A5, FATP5; solute carrier family 27 (fatty acid transporter), member 5 [EC:6.2.1.7]
      K15868 baiB; bile acid-coenzyme A ligase [EC:6.2.1.7]
    6.2.1.8 oxalate---CoA ligase
      K22133 AAE3; oxalate---CoA ligase [EC:6.2.1.8]
    6.2.1.9 malate---CoA ligase
      K08692 mtkB; malate-CoA ligase subunit alpha [EC:6.2.1.9]
      K14067 mtkA; malate-CoA ligase subunit beta [EC:6.2.1.9]
    6.2.1.10 carboxylic acid---CoA ligase (GDP-forming)
    6.2.1.11 biotin---CoA ligase
    6.2.1.12 4-coumarate---CoA ligase
      K01904 4CL; 4-coumarate--CoA ligase [EC:6.2.1.12]
    6.2.1.13 acetate---CoA ligase (ADP-forming)
      K01905 acdA; acetate---CoA ligase (ADP-forming) subunit alpha [EC:6.2.1.13]
      K22224 acdB; acetate---CoA ligase (ADP-forming) subunit beta [EC:6.2.1.13]
      K24012 acdAB; acetate---CoA ligase (ADP-forming) [EC:6.2.1.13]
    6.2.1.14 6-carboxyhexanoate---CoA ligase
      K01906 bioW; 6-carboxyhexanoate--CoA ligase [EC:6.2.1.14]
    6.2.1.15 arachidonate---CoA ligase
    6.2.1.16 acetoacetate---CoA ligase
      K01907 AACS, acsA; acetoacetyl-CoA synthetase [EC:6.2.1.16]
    6.2.1.17 propionate---CoA ligase
      K01908 ACSS3, prpE; propionyl-CoA synthetase [EC:6.2.1.17]
    6.2.1.18 citrate---CoA ligase
      K15232 ccsA; citryl-CoA synthetase large subunit [EC:6.2.1.18]
    6.2.1.19 long-chain-fatty-acid---protein ligase
      K06046 luxE; long-chain-fatty-acid---luciferin-component ligase [EC:6.2.1.19]
    6.2.1.20 long-chain-fatty-acid---[acyl-carrier-protein] ligase
      K01909 mbtM; long-chain-fatty-acid--[acyl-carrier-protein] ligase [EC:6.2.1.20]
      K05939 aas; acyl-[acyl-carrier-protein]-phospholipid O-acyltransferase / long-chain-fatty-acid--[acyl-carrier-protein] ligase [EC:2.3.1.40 6.2.1.20]
    6.2.1.22 [citrate (pro-3S)-lyase] ligase
      K01910 citC; [citrate (pro-3S)-lyase] ligase [EC:6.2.1.22]
    6.2.1.23 dicarboxylate---CoA ligase
    6.2.1.24 phytanate---CoA ligase
    6.2.1.25 benzoate---CoA ligase
      K04105 hbaA; 4-hydroxybenzoate-CoA ligase [EC:6.2.1.27 6.2.1.25]
      K04110 badA; benzoate-CoA ligase [EC:6.2.1.25]
      K23108 BZO1; benzoate---CoA ligase [EC:6.2.1.25]
    6.2.1.26 o-succinylbenzoate---CoA ligase
      K01911 menE; o-succinylbenzoate---CoA ligase [EC:6.2.1.26]
      K14760 AAE14; o-succinylbenzoate---CoA ligase [EC:6.2.1.26]
    6.2.1.27 4-hydroxybenzoate---CoA ligase
      K04105 hbaA; 4-hydroxybenzoate-CoA ligase [EC:6.2.1.27 6.2.1.25]
      K20458 hcl; 3-hydroxybenzoate/4-hydroxybenzoate---CoA ligase [EC:6.2.1.37 6.2.1.27]
    6.2.1.28 3alpha,7alpha-dihydroxy-5beta-cholestanate---CoA ligase
    6.2.1.30 phenylacetate---CoA ligase
      K01912 paaK; phenylacetate-CoA ligase [EC:6.2.1.30]
    6.2.1.31 2-furoate---CoA ligase
      K16876 hmfD; 2-furoate---CoA ligase [EC:6.2.1.31]
    6.2.1.32 anthranilate---CoA ligase
      K08295 abmG; 2-aminobenzoate-CoA ligase [EC:6.2.1.32]
      K09460 auaEII; anthranilate-CoA ligase [EC:6.2.1.32]
      K18000 pqsA; anthranilate-CoA ligase [EC:6.2.1.32]
    6.2.1.33 4-chlorobenzoate---CoA ligase
      K14417 fcbA; 4-chlorobenzoate-CoA ligase [EC:6.2.1.33]
    6.2.1.34 trans-feruloyl-CoA synthase
      K12508 fcs; trans-feruloyl-CoA synthase [EC:6.2.1.34]
    6.2.1.35 acetate---[acyl-carrier protein] ligase
      K20415 madH; ACP-SH:acetate ligase [EC:6.2.1.35]
    6.2.1.36 3-hydroxypropionyl-CoA synthase
      K14469 K14469; acrylyl-CoA reductase (NADPH) / 3-hydroxypropionyl-CoA dehydratase / 3-hydroxypropionyl-CoA synthetase [EC:1.3.1.84 4.2.1.116 6.2.1.36]
      K15018 K15018; 3-hydroxypropionyl-coenzyme A synthetase [EC:6.2.1.36]
    6.2.1.37 3-hydroxybenzoate---CoA ligase
      K20458 hcl; 3-hydroxybenzoate/4-hydroxybenzoate---CoA ligase [EC:6.2.1.37 6.2.1.27]
    6.2.1.38 (2,2,3-trimethyl-5-oxocyclopent-3-enyl)acetyl-CoA synthase
    6.2.1.39 [butirosin acyl-carrier protein]---L-glutamate ligase
      K13559 btrJ; [BtrI acyl-carrier protein]--L-glutamate ligase [EC:6.2.1.39]
    6.2.1.40 4-hydroxybutyrate---CoA ligase (AMP-forming)
      K14466 K14466; 4-hydroxybutyrate---CoA ligase (AMP-forming) [EC:6.2.1.40]
      K14467 4hbl; 4-hydroxybutyrate---CoA ligase (AMP-forming) [EC:6.2.1.40]
      K18861 K18861; 4-hydroxybutyrate---CoA ligase (AMP-forming) [EC:6.2.1.40]
      K25774 K25774; 4-hydroxybutyrate---CoA ligase (AMP-forming) [EC:6.2.1.40]
    6.2.1.41 3-[(3aS,4S,7aS)-7a-methyl-1,5-dioxo-octahydro-1H-inden-4-yl]propanoate---CoA ligase
      K18687 fadD3; HIP---CoA ligase [EC:6.2.1.41]
    6.2.1.42 3-oxocholest-4-en-26-oate---CoA ligase
      K18688 fadD19; 3-oxocholest-4-en-26-oate---CoA ligase [EC:6.2.1.42]
    6.2.1.43 2-hydroxy-7-methoxy-5-methyl-1-naphthoate---CoA ligase
      K20423 ncsB2; 2-hydroxy-7-methoxy-5-methyl-1-naphthoate---CoA ligase [EC:6.2.1.43]
    6.2.1.44 3-(methylthio)propionate---CoA ligase
      K20034 dmdB; 3-(methylthio)propionyl---CoA ligase [EC:6.2.1.44]
    6.2.1.45 E1 ubiquitin-activating enzyme
      K03178 UBE1, UBA1; ubiquitin-activating enzyme E1 [EC:6.2.1.45]
      K10684 UBLE1A, SAE1; ubiquitin-like 1-activating enzyme E1 A [EC:6.2.1.45]
      K10685 UBLE1B, SAE2, UBA2; ubiquitin-like 1-activating enzyme E1 B [EC:6.2.1.45]
      K10698 UBE1L, UBA7; ubiquitin-activating enzyme E1-like [EC:6.2.1.45]
      K10699 UBE1L2, UBA6; ubiquitin-activating enzyme E1-like protein 2 [EC:6.2.1.45]
    6.2.1.46 L-allo-isoleucine---holo-[CmaA peptidyl-carrier protein] ligase
      K15646 cmaA; coronamic acid synthetase CmaA, adenylation and thiolation didomain protein [EC:6.2.1.46]
    6.2.1.47 medium-chain-fatty-acid---[acyl-carrier-protein] ligase
      K21107 jamA; medium-chain-fatty-acid---[acyl-carrier-protein] ligase [EC:6.2.1.47]
    6.2.1.48 carnitine---CoA ligase
      K02182 caiC; carnitine-CoA ligase [EC:6.2.1.48]
    6.2.1.49 long-chain fatty acid adenylyltransferase FadD28
      K12427 fadD28; long-chain fatty acid adenylyltransferase FadD28 [EC:6.2.1.49]
    6.2.1.50 4-hydroxybenzoate adenylyltransferase FadD22
      K12424 fadD22; 4-hydroxybenzoate adenylyltransferase [EC:6.2.1.50]
    6.2.1.51 4-hydroxyphenylalkanoate adenylyltransferase FadD29
      K21059 fadD29; 4-hydroxyphenylalkanoate adenylyltransferase [EC:6.2.1.51]
    6.2.1.52 L-firefly luciferin---CoA ligase
    6.2.1.53 L-proline---[L-prolyl-carrier protein] ligase
      K12719 cloN4, couN4; L-proline---[L-prolyl-carrier protein] ligase [EC:6.2.1.53]
      K21780 pigI, redM, pltF; L-proline---[L-prolyl-carrier protein] ligase [EC:6.2.1.53]
    6.2.1.54 D-alanine---[D-alanyl-carrier protein] ligase
    6.2.1.55 E1 SAMP-activating enzyme
    6.2.1.56 4-hydroxybutyrate---CoA ligase (ADP-forming)
      K18593 E6.2.1.56; 4-hydroxybutyrate---CoA ligase (ADP-forming) [EC:6.2.1.56]
    6.2.1.57 long-chain fatty acid adenylase/transferase FadD23
      K12425 fadD23; long-chain fatty acid adenylase/transferase FadD23 [EC:6.2.1.57]
    6.2.1.58 isophthalate---CoA ligase
    6.2.1.59 long-chain fatty acid adenylase/transferase FadD26
      K12426 fadD26; long-chain fatty acid adenylase/transferase FadD26 [EC:6.2.1.59]
    6.2.1.60 marinolic acid---CoA ligase
      K23875 tmlU; marinolic acid---CoA ligase [EC:6.2.1.60]
    6.2.1.61 salicylate---[aryl-carrier protein] ligase
      K12238 pchD; salicylate---[aryl-carrier protein] ligase [EC:6.2.1.61]
    6.2.1.62 3,4-dihydroxybenzoate---[aryl-carrier protein] ligase
      K24110 asbC; 3,4-dihydroxybenzoate---[aryl-carrier protein] ligase [EC:6.2.1.62]
    6.2.1.63 L-arginine---[L-arginyl-carrier protein] ligase
      K24101 vabF; L-arginine---[L-arginyl-carrier protein] ligase [EC:6.2.1.63]
    6.2.1.64 E1 NEDD8-activating enzyme
      K10686 UBA3, UBE1C; NEDD8-activating enzyme E1 [EC:6.2.1.64]
    6.2.1.65 salicylate---CoA ligase
      K24408 sagA; salicylate---CoA ligase [EC:6.2.1.65]
    6.2.1.66 glyine---[glycyl-carrier protein] ligase
      K04780 dhbF; glyine---[glycyl-carrier protein] ligase [EC:6.2.1.66]
    6.2.1.67 L-alanine---[L-alanyl-carrier protein] ligase
      K12912 phsB; phosphinothricin tripeptide synthetase phsB [EC:6.2.1.67]
      K25233 ambB; L-alanine---[L-alanyl-carrier protein] ligase [EC:6.2.1.67]
    6.2.1.68 L-glutamate---[L-glutamyl-carrier protein] ligase
      K25234 ambE; L-glutamate---[L-glutamyl-carrier protein] ligase [EC:6.2.1.68]
    6.2.1.69 L-cysteine---[L-cysteinyl-carrier protein] ligase
      K12239 pchE; L-cysteine---[L-cysteinyl-carrier protein] ligase PchE [EC:6.2.1.69]
      K12240 pchF; L-cysteine---[L-cysteinyl-carrier protein] ligase PchF [EC:6.2.1.69]
    6.2.1.70 L-threonine---[L-threonyl-carrier protein] ligase
      K16126 syrB1; L-threonine---[L-threonyl-carrier protein] ligase [EC:6.2.1.70]
    6.2.1.71 2,3-dihydroxybenzoate---[aryl-carrier protein] ligase
      K02363 entE, dhbE, vibE, mxcE; 2,3-dihydroxybenzoate---[aryl-carrier protein] ligase [EC:6.3.2.14 6.2.1.71]
    6.2.1.72 L-serine---[L-seryl-carrier protein] ligase
      K02364 entF; L-serine---[L-seryl-carrier protein] ligase [EC:6.3.2.14 6.2.1.72]
    6.2.1.73 L-tryptophan---[L-tryptophyl-carrier protein] ligase
      K25254 ecm13; L-tryptophan---[L-tryptophyl-carrier protein] ligase [EC:6.2.1.73]
    6.2.1.74 3-amino-5-hydroxybenzoate---[acyl-carrier protein] ligase
      K15670 rifA; rifamycin polyketide synthase modules 1, 2 and 3 [EC:6.2.1.74]
    6.2.1.75 indoleacetate---CoA ligase
      K25760 iaaB; indoleacetate---CoA ligase [EC:6.2.1.75]
    6.2.1.76 malonate---CoA ligase
      K18660 ACSF3; malonyl-CoA/methylmalonyl-CoA synthetase [EC:6.2.1.76 6.2.1.-]
      K18661 matB; malonyl-CoA/methylmalonyl-CoA synthetase [EC:6.2.1.76 6.2.1.-]
    6.2.1.77 L-lysine---[L-lysyl-carrier protein] ligase
      K28321 scoA; isonitrile lipopeptide synthase / L-lysine---[L-lysyl-carrier protein] ligase [EC:2.3.1.329 6.2.1.77]
    6.2.1.78 (3R)-beta-phenylalanine---CoA ligase
      K28328 K28328; (3R)-beta-phenylalanine---CoA ligase / medium-chain acyl-CoA ligase [EC:6.2.1.78 6.2.1.2]
      K28367 PCL; (3R)-beta-phenylalanine---CoA ligase [EC:6.2.1.78]
  6.2.2 Amide-thiol ligases
    6.2.2.1 thioglycine synthase
      K24409 ycaO; thioglycine synthase [EC:6.2.2.1]
    6.2.2.2 oxazoline synthase
      K24411 patD, lynD; oxazoline/thiazoline synthase [EC:6.2.2.2 6.2.2.3]
    6.2.2.3 thiazoline synthase
      K24411 patD, lynD; oxazoline/thiazoline synthase [EC:6.2.2.2 6.2.2.3]
    6.2.2.4 guanine nucleotide---L-cysteine ligase
6.3 Forming carbon-nitrogen bonds
  6.3.1 Acid-D-ammonia (or amine) ligases (amide synthases)
    6.3.1.1 aspartate---ammonia ligase
      K01914 asnA; aspartate--ammonia ligase [EC:6.3.1.1]
    6.3.1.2 glutamine synthetase
      K01915 glnA, GLUL; glutamine synthetase [EC:6.3.1.2]
    6.3.1.4 aspartate---ammonia ligase (ADP-forming)
    6.3.1.5 NAD+ synthase
      K01916 nadE; NAD+ synthase [EC:6.3.1.5]
    6.3.1.6 glutamate---ethylamine ligase
    6.3.1.7 4-methyleneglutamate---ammonia ligase
    6.3.1.8 glutathionylspermidine synthase
      K01460 gsp; glutathionylspermidine amidase/synthetase [EC:3.5.1.78 6.3.1.8]
      K01917 GSP; glutathionylspermidine synthase [EC:6.3.1.8]
    6.3.1.9 trypanothione synthase
      K01833 TRYS; trypanothione synthetase/amidase [EC:6.3.1.9 3.5.1.-]
    6.3.1.10 adenosylcobinamide-phosphate synthase
      K02227 cbiB, cobD; adenosylcobinamide-phosphate synthase [EC:6.3.1.10]
    6.3.1.11 glutamate---putrescine ligase
      K09470 puuA; gamma-glutamylputrescine synthase [EC:6.3.1.11]
    6.3.1.12 D-aspartate ligase
      K17810 asl; D-aspartate ligase [EC:6.3.1.12]
    6.3.1.13 L-cysteine:1D-myo-inositol 2-amino-2-deoxy-alpha-D-glucopyranoside ligase
      K15526 mshC; L-cysteine:1D-myo-inositol 2-amino-2-deoxy-alpha-D-glucopyranoside ligase [EC:6.3.1.13]
    6.3.1.14 diphthine---ammonia ligase
      K06927 DPH6; diphthine-ammonia ligase [EC:6.3.1.14]
    6.3.1.15 8-demethylnovobiocic acid synthase
      K12709 novL, cloL, couL; 8-demethylnovobiocic acid synthase [EC:6.3.1.15]
    6.3.1.17 beta-citrylglutamate synthase
      K18310 RIMKLB, NAAGS-I; beta-citrylglutamate/N-acetylaspartylglutamate synthase [EC:6.3.1.17 6.3.2.41]
    6.3.1.18 gamma-glutamylanilide synthase
      K20419 atdA1; gamma-glutamylanilide synthase [EC:6.3.1.18]
    6.3.1.19 prokaryotic ubiquitin-like protein ligase
      K13571 pafA; proteasome accessory factor A [EC:6.3.1.19]
    6.3.1.20 lipoate---protein ligase
      K03800 lplA, lplJ, lipL1; lipoate---protein ligase [EC:6.3.1.20]
    6.3.1.21 phosphoribosylglycinamide formyltransferase 2
      K08289 purT; phosphoribosylglycinamide formyltransferase 2 [EC:6.3.1.21]
    6.3.1.22 tRNAmet cytidine acetate ligase
      K27343 tmcAL; tRNAmet cytidine acetate ligase [EC:6.3.1.22]
  6.3.2 Acid-D-amino-acid ligases (peptide synthases)
    6.3.2.1 pantoate---beta-alanine ligase (AMP-forming)
      K01918 panC; pantoate--beta-alanine ligase [EC:6.3.2.1]
      K13799 panC-cmk; pantoate ligase / CMP/dCMP kinase [EC:6.3.2.1 2.7.4.25]
    6.3.2.2 glutamate---cysteine ligase
      K01919 gshA, egtA; glutamate---cysteine ligase [EC:6.3.2.2]
      K06048 gshA, ybdK; glutamate---cysteine ligase / carboxylate-amine ligase [EC:6.3.2.2 6.3.-.-]
      K11204 GCLC; glutamate---cysteine ligase catalytic subunit [EC:6.3.2.2]
      K28983 gshAB; glutamate---cysteine ligase / glutathione synthase [EC:6.3.2.2 6.3.2.3]
    6.3.2.3 glutathione synthase
      K01920 gshB; glutathione synthase [EC:6.3.2.3]
      K21456 GSS; glutathione synthase [EC:6.3.2.3]
      K28983 gshAB; glutamate---cysteine ligase / glutathione synthase [EC:6.3.2.2 6.3.2.3]
    6.3.2.4 D-alanine---D-alanine ligase
      K01921 ddl; D-alanine-D-alanine ligase [EC:6.3.2.4]
    6.3.2.5 phosphopantothenate---cysteine ligase (CTP)
      K13038 coaBC, dfp; phosphopantothenoylcysteine decarboxylase / phosphopantothenate---cysteine ligase [EC:4.1.1.36 6.3.2.5]
      K21977 coaB; phosphopantothenate---cysteine ligase (CTP) [EC:6.3.2.5]
    6.3.2.6 phosphoribosylaminoimidazolesuccinocarboxamide synthase
      K01587 PAICS; phosphoribosylaminoimidazole carboxylase / phosphoribosylaminoimidazole-succinocarboxamide synthase [EC:4.1.1.21 6.3.2.6]
      K01923 purC; phosphoribosylaminoimidazole-succinocarboxamide synthase [EC:6.3.2.6]
      K13713 purCD; fusion protein PurCD [EC:6.3.2.6 6.3.4.13]
    6.3.2.7 UDP-N-acetylmuramoyl-L-alanyl-D-glutamate---L-lysine ligase
      K05362 murE; UDP-N-acetylmuramoyl-L-alanyl-D-glutamate-L-lysine ligase [EC:6.3.2.7]
    6.3.2.8 UDP-N-acetylmuramate---L-alanine ligase
      K01924 murC; UDP-N-acetylmuramate--alanine ligase [EC:6.3.2.8]
    6.3.2.9 UDP-N-acetylmuramoyl-L-alanine---D-glutamate ligase
      K01925 murD; UDP-N-acetylmuramoylalanine--D-glutamate ligase [EC:6.3.2.9]
    6.3.2.10 UDP-N-acetylmuramoyl-tripeptide---D-alanyl-D-alanine ligase
      K01798 alr-murF; Alr-MurF fusion protein [EC:5.1.1.1 6.3.2.10]
      K01929 murF; UDP-N-acetylmuramoyl-tripeptide--D-alanyl-D-alanine ligase [EC:6.3.2.10]
      K15792 murEF; MurE/MurF fusion protein [EC:6.3.2.13 6.3.2.10]
    6.3.2.11 carnosine synthase
      K14755 CRNS1, ATPGD1; carnosine synthase [EC:6.3.2.11]
    6.3.2.12 dihydrofolate synthase
      K11754 folC; dihydrofolate synthase / folylpolyglutamate synthase [EC:6.3.2.12 6.3.2.17]
      K20457 DHFS; dihydrofolate synthase [EC:6.3.2.12]
      K22099 folC2; dihydrofolate synthase / folylpolyglutamate synthase [EC:6.3.2.12 6.3.2.17]
      K24102 folCP; dihydrofolate synthase / dihydropteroate synthase [EC:6.3.2.12 2.5.1.15]
    6.3.2.13 UDP-N-acetylmuramoyl-L-alanyl-D-glutamate---2,6-diaminopimelate ligase
      K01928 murE; UDP-N-acetylmuramoyl-L-alanyl-D-glutamate--2,6-diaminopimelate ligase [EC:6.3.2.13]
      K15792 murEF; MurE/MurF fusion protein [EC:6.3.2.13 6.3.2.10]
    6.3.2.14 enterobactin synthase
      K01252 entB, dhbB, vibB, mxcF; bifunctional isochorismate lyase / aryl carrier protein [EC:3.3.2.1 6.3.2.14]
      K02362 entD, pptT; enterobactin synthetase component D / holo-[acyl-carrier protein] synthase [EC:6.3.2.14 2.7.8.7]
      K02363 entE, dhbE, vibE, mxcE; 2,3-dihydroxybenzoate---[aryl-carrier protein] ligase [EC:6.3.2.14 6.2.1.71]
      K02364 entF; L-serine---[L-seryl-carrier protein] ligase [EC:6.3.2.14 6.2.1.72]
    6.3.2.16 D-alanine---alanyl-poly(glycerolphosphate) ligase
    6.3.2.17 tetrahydrofolate synthase
      K01930 FPGS; folylpolyglutamate synthase [EC:6.3.2.17]
      K11754 folC; dihydrofolate synthase / folylpolyglutamate synthase [EC:6.3.2.12 6.3.2.17]
      K22099 folC2; dihydrofolate synthase / folylpolyglutamate synthase [EC:6.3.2.12 6.3.2.17]
    6.3.2.18 gamma-glutamylhistamine synthase
    6.3.2.20 indoleacetate---lysine synthetase
      K03397 E6.3.2.20; indoleacetate---lysine synthetase [EC:6.3.2.20]
    6.3.2.23 homoglutathione synthase
    6.3.2.24 tyrosine---arginine ligase
    6.3.2.25 tubulin---tyrosine ligase
      K06047 TTL; tubulin---tyrosine ligase [EC:6.3.2.25]
    6.3.2.26 N-(5-amino-5-carboxypentanoyl)-L-cysteinyl-D-valine synthase
      K12743 PCBAB; N-(5-amino-5-carboxypentanoyl)-L-cysteinyl-D-valine synthase [EC:6.3.2.26]
    6.3.2.29 cyanophycin synthase (L-aspartate-adding)
      K03802 cphA; cyanophycin synthetase [EC:6.3.2.29 6.3.2.30]
    6.3.2.30 cyanophycin synthase (L-arginine-adding)
      K03802 cphA; cyanophycin synthetase [EC:6.3.2.29 6.3.2.30]
    6.3.2.31 coenzyme F420-0:L-glutamate ligase
      K12234 cofE; coenzyme F420-0:L-glutamate ligase / coenzyme F420-1:gamma-L-glutamate ligase [EC:6.3.2.31 6.3.2.34]
      K24998 fbiB; dehydro coenzyme F420 reductase / coenzyme F420-0:L-glutamate ligase / coenzyme F420-1:gamma-L-glutamate ligase [EC:1.3.8.17 6.3.2.31 6.3.2.34]
    6.3.2.32 coenzyme gamma-F420-2:alpha-L-glutamate ligase
      K14940 cofF; gamma-F420-2:alpha-L-glutamate ligase [EC:6.3.2.32]
    6.3.2.33 tetrahydrosarcinapterin synthase
      K15740 mptN; tetrahydromethanopterin:alpha-L-glutamate ligase [EC:6.3.2.33]
    6.3.2.34 coenzyme F420-1:gamma-L-glutamate ligase
      K12234 cofE; coenzyme F420-0:L-glutamate ligase / coenzyme F420-1:gamma-L-glutamate ligase [EC:6.3.2.31 6.3.2.34]
      K24998 fbiB; dehydro coenzyme F420 reductase / coenzyme F420-0:L-glutamate ligase / coenzyme F420-1:gamma-L-glutamate ligase [EC:1.3.8.17 6.3.2.31 6.3.2.34]
    6.3.2.35 D-alanine---D-serine ligase
      K18856 vanC, vanE, vanG; D-alanine---D-serine ligase [EC:6.3.2.35]
    6.3.2.36 4-phosphopantoate---beta-alanine ligase
      K09722 K09722, pps; 4-phosphopantoate---beta-alanine ligase [EC:6.3.2.36]
    6.3.2.37 UDP-N-acetylmuramoyl-L-alanyl-D-glutamate---D-lysine ligase
    6.3.2.38 N2-citryl-N6-acetyl-N6-hydroxylysine synthase
      K03894 iucA; N2-citryl-N6-acetyl-N6-hydroxylysine synthase [EC:6.3.2.38]
    6.3.2.39 aerobactin synthase
      K03895 iucC; aerobactin synthase [EC:6.3.2.39]
    6.3.2.40 cyclopeptine synthase
      K23627 ASQK; cyclopeptine synthase [EC:6.3.2.40]
    6.3.2.41 N-acetylaspartylglutamate synthase
      K18310 RIMKLB, NAAGS-I; beta-citrylglutamate/N-acetylaspartylglutamate synthase [EC:6.3.1.17 6.3.2.41]
      K18311 RIMKLA, NAAGS-II; N-acetylaspartylglutamate/N-acetylaspartylglutamylglutamate synthase [EC:6.3.2.41 6.3.2.42]
    6.3.2.42 N-acetylaspartylglutamylglutamate synthase
      K18311 RIMKLA, NAAGS-II; N-acetylaspartylglutamate/N-acetylaspartylglutamylglutamate synthase [EC:6.3.2.41 6.3.2.42]
    6.3.2.43 [amino-group carrier protein]---L-2-aminoadipate ligase
      K05827 lysX; [lysine-biosynthesis-protein LysW]---L-2-aminoadipate ligase [EC:6.3.2.43]
      K25032 K25032; alpha-aminoadipate-LysW ligase/glutamate-LysW ligase [EC:6.3.2.43 6.3.2.60]
    6.3.2.44 pantoate---beta-alanine ligase (ADP-forming)
    6.3.2.45 UDP-N-acetylmuramate---L-alanyl-gamma-D-glutamyl-meso-2,6-diaminoheptanedioate ligase
      K02558 mpl; UDP-N-acetylmuramate: L-alanyl-gamma-D-glutamyl-meso-diaminopimelate ligase [EC:6.3.2.45]
    6.3.2.46 fumarate---(S)-2,3-diaminopropanoate ligase
      K22113 ddaG; fumarate---(S)-2,3-diaminopropanoate ligase [EC:6.3.2.46]
    6.3.2.47 dapdiamide synthase
      K22114 ddaF; dapdiamide synthase [EC:6.3.2.47]
    6.3.2.48 L-arginine-specific L-amino acid ligase
      K22115 rizA; L-arginine-specific L-amino acid ligase [EC:6.3.2.48]
    6.3.2.49 L-alanine---L-anticapsin ligase
      K13037 bacD; L-alanine-L-anticapsin ligase [EC:6.3.2.49]
    6.3.2.50 tenuazonic acid synthetase
      K22581 TAS1; tenuazonic acid synthetase [EC:6.3.2.50]
    6.3.2.51 phosphopantothenate---cysteine ligase (ATP)
      K01922 PPCS, COAB; phosphopantothenate---cysteine ligase (ATP) [EC:6.3.2.51]
    6.3.2.52 jasmonoyl---L-amino acid ligase
      K14506 JAR1_4_6; jasmonic acid-amino synthetase [EC:6.3.2.52]
    6.3.2.53 UDP-N-acetylmuramoyl-L-alanine---L-glutamate ligase
      K23169 murD2; UDP-N-acetylmuramoyl-L-alanine---L-glutamate ligase [EC:6.3.2.53]
    6.3.2.54 L-2,3-diaminopropanoate---citrate ligase
      K23372 sbnE; L-2,3-diaminopropanoate---citrate ligase [EC:6.3.2.54]
    6.3.2.55 2-[(L-alanin-3-ylcarbamoyl)methyl]-3-(2-aminoethylcarbamoyl)-2-hydroxypropanoate synthase
      K23374 sbnF, acsC; 2-[(L-alanin-3-ylcarbamoyl)methyl]-3-(2-aminoethylcarbamoyl)-2-hydroxypropanoate/diaminobutyryl-citryl-ethanolamine synthase [EC:6.3.2.55 6.3.2.-]
    6.3.2.56 staphyloferrin B synthase
      K23375 sbnC, acsA; staphyloferrin B/achromobactin synthase [EC:6.3.2.56 6.3.2.-]
    6.3.2.57 staphyloferrin A synthase
      K23447 sfnaB; staphyloferrin A synthase [EC:6.3.2.57]
    6.3.2.58 D-ornithine---citrate ligase
      K23446 sfnaD; D-ornithine---citrate ligase [EC:6.3.2.58]
    6.3.2.59 3-methyl-D-ornithine---L-lysine ligase
      K16181 pylC; 3-methylornithine--L-lysine ligase [EC:6.3.2.59]
    6.3.2.60 glutamate---[amino group carrier protein] ligase
      K19412 argX; glutamate---[amino group carrier protein] ligase [EC:6.3.2.60]
      K25032 K25032; alpha-aminoadipate-LysW ligase/glutamate-LysW ligase [EC:6.3.2.43 6.3.2.60]
    6.3.2.61 tubulin-glutamate ligase
      K16582 TTLL6_13; tubulin polyglutamylase TTLL6/13 [EC:6.3.2.61]
      K16599 TTLL1; tubulin polyglutamylase TTLL1 [EC:6.3.2.61]
      K16602 TTLL5; tubulin polyglutamylase TTLL5 [EC:6.3.2.61]
      K16603 TTLL9; tubulin polyglutamylase TTLL9 [EC:6.3.2.61]
    6.3.2.62 beta-tubulin-glutamate ligase
      K16583 TTLL7; tubulin polyglutamylase TTLL7 [EC:6.3.2.62]
      K16601 TTLL4; tubulin polyglutamylase TTLL4 [EC:6.3.2.62]
    6.3.2.63 putrebactin synthase
      K28698 pubC; putrebactin synthase [EC:6.3.2.63]
    6.3.2.64 bisucaberin synthase
      K28685 bibC; bisucaberin synthase / N-hydroxy-cadaverine acylase [EC:6.3.2.64 2.3.1.-]
    6.3.2.65 UDP-2-acetamido-4-amino-2,4,6-trideoxy-alpha-D-galactose---2-oxoglutarate ligase
      K27969 pyl; UDP-2-acetamido-4-amino-2,4,6-trideoxy-alpha-D-galactose:2-oxoglutarate ligase [EC:6.3.2.65]
  6.3.3 Cyclo-ligases
    6.3.3.1 phosphoribosylformylglycinamidine cyclo-ligase
      K01933 purM; phosphoribosylformylglycinamidine cyclo-ligase [EC:6.3.3.1]
      K11787 GART; phosphoribosylamine--glycine ligase / phosphoribosylglycinamide formyltransferase / phosphoribosylformylglycinamidine cyclo-ligase [EC:6.3.4.13 2.1.2.2 6.3.3.1]
      K11788 ADE5; phosphoribosylamine--glycine ligase / phosphoribosylformylglycinamidine cyclo-ligase [EC:6.3.4.13 6.3.3.1]
    6.3.3.2 5-formyltetrahydrofolate cyclo-ligase
      K00603 fctD; glutamate formiminotransferase / 5-formyltetrahydrofolate cyclo-ligase [EC:2.1.2.5 6.3.3.2]
      K01934 MTHFS; 5-formyltetrahydrofolate cyclo-ligase [EC:6.3.3.2]
    6.3.3.3 dethiobiotin synthase
      K01935 bioD; dethiobiotin synthetase [EC:6.3.3.3]
      K19562 BIO3-BIO1; bifunctional dethiobiotin synthetase / spermidine---8-amino-7-oxononanoate transaminase [EC:6.3.3.3 2.6.1.127]
    6.3.3.4 (carboxyethyl)arginine beta-lactam-synthase
      K12674 bls; (carboxyethyl)arginine beta-lactam-synthase [EC:6.3.3.4]
    6.3.3.5 O-ureido-D-serine cyclo-ligase
      K19727 dcsG; O-ureido-D-serine cyclo-ligase [EC:6.3.3.5]
    6.3.3.6 carbapenam-3-carboxylate synthase
      K18316 cpmA, carA; carbapenam-3-carboxylate synthase [EC:6.3.3.6]
      K18582 thnM; carbapenam-3-carboxylate synthase [EC:6.3.3.6]
    6.3.3.7 Ni-sirohydrochlorin a,c-diamide reductive cyclase
      K21610 cfbC; Ni-sirohydrochlorin a,c-diamide reductive cyclase subunit CfbC [EC:6.3.3.7]
      K21611 cfbD; Ni-sirohydrochlorin a,c-diamide reductive cyclase subunit CfbD [EC:6.3.3.7]
  6.3.4 Other carbon-nitrogen ligases
    6.3.4.2 CTP synthase (glutamine hydrolysing)
      K01937 pyrG, CTPS; CTP synthase [EC:6.3.4.2]
    6.3.4.3 formate---tetrahydrofolate ligase
      K00288 MTHFD; methylenetetrahydrofolate dehydrogenase (NADP+) / methenyltetrahydrofolate cyclohydrolase / formyltetrahydrofolate synthetase [EC:1.5.1.5 3.5.4.9 6.3.4.3]
      K01938 fhs; formate--tetrahydrofolate ligase [EC:6.3.4.3]
      K13402 MTHFD1L; monofunctional C1-tetrahydrofolate synthase, mitochondrial [EC:6.3.4.3]
    6.3.4.4 adenylosuccinate synthase
      K01939 purA, ADSS; adenylosuccinate synthase [EC:6.3.4.4]
    6.3.4.5 argininosuccinate synthase
      K01940 argG, ASS1; argininosuccinate synthase [EC:6.3.4.5]
    6.3.4.6 urea carboxylase
      K01941 uca; urea/guanidine carboxylase [EC:6.3.4.6 6.3.4.26]
      K14541 DUR1; urea carboxylase / allophanate hydrolase [EC:6.3.4.6 3.5.1.54]
    6.3.4.7 ribose-5-phosphate---ammonia ligase
    6.3.4.8 imidazoleacetate---phosphoribosyldiphosphate ligase
    6.3.4.9 biotin---[methylmalonyl-CoA-carboxytransferase] ligase
      K01942 HLCS; biotin---protein ligase [EC:6.3.4.9 6.3.4.10 6.3.4.11 6.3.4.15]
    6.3.4.10 biotin---[propionyl-CoA-carboxylase (ATP-hydrolysing)] ligase
      K01942 HLCS; biotin---protein ligase [EC:6.3.4.9 6.3.4.10 6.3.4.11 6.3.4.15]
    6.3.4.11 biotin---[methylcrotonoyl-CoA-carboxylase] ligase
      K01942 HLCS; biotin---protein ligase [EC:6.3.4.9 6.3.4.10 6.3.4.11 6.3.4.15]
    6.3.4.12 glutamate---methylamine ligase
      K01949 gmaS; glutamate---methylamine ligase [EC:6.3.4.12]
    6.3.4.13 phosphoribosylamine---glycine ligase
      K01945 purD; phosphoribosylamine---glycine ligase [EC:6.3.4.13]
      K11787 GART; phosphoribosylamine--glycine ligase / phosphoribosylglycinamide formyltransferase / phosphoribosylformylglycinamidine cyclo-ligase [EC:6.3.4.13 2.1.2.2 6.3.3.1]
      K11788 ADE5; phosphoribosylamine--glycine ligase / phosphoribosylformylglycinamidine cyclo-ligase [EC:6.3.4.13 6.3.3.1]
      K13713 purCD; fusion protein PurCD [EC:6.3.2.6 6.3.4.13]
    6.3.4.14 biotin carboxylase
      K01946 ACACB; acetyl-CoA carboxylase / biotin carboxylase 2 [EC:6.4.1.2 6.3.4.14 2.1.3.15]
      K01961 accC; acetyl-CoA carboxylase, biotin carboxylase subunit [EC:6.4.1.2 6.3.4.14]
      K11262 ACACA; acetyl-CoA carboxylase / biotin carboxylase 1 [EC:6.4.1.2 6.3.4.14 2.1.3.15]
      K11263 bccA, pccA, accA3; acetyl-CoA/propionyl-CoA/long-chain acyl-CoA carboxylase, biotin carboxylase, biotin carboxyl carrier protein [EC:6.4.1.2 6.4.1.3 6.4.1.- 6.3.4.14]
    6.3.4.15 biotin---[biotin carboxyl-carrier protein] ligase
      K01942 HLCS; biotin---protein ligase [EC:6.3.4.9 6.3.4.10 6.3.4.11 6.3.4.15]
      K01947 birA-coaX; biotin---[acetyl-CoA-carboxylase] ligase / type III pantothenate kinase [EC:6.3.4.15 2.7.1.33]
      K03524 birA; BirA family transcriptional regulator, biotin operon repressor / biotin---[acetyl-CoA-carboxylase] ligase [EC:6.3.4.15]
    6.3.4.16 carbamoyl-phosphate synthase (ammonia)
      K01948 CPS1; carbamoyl-phosphate synthase (ammonia) [EC:6.3.4.16]
    6.3.4.17 formate---dihydrofolate ligase
    6.3.4.18 5-(carboxyamino)imidazole ribonucleotide synthase
      K01589 purK; 5-(carboxyamino)imidazole ribonucleotide synthase [EC:6.3.4.18]
    6.3.4.19 tRNAIle-lysidine synthase
      K04075 tilS, mesJ; tRNA(Ile)-lysidine synthase [EC:6.3.4.19]
      K15780 tilS-hprT; bifunctional protein TilS/HprT [EC:6.3.4.19 2.4.2.8]
    6.3.4.20 7-cyano-7-deazaguanine synthase
      K06920 queC; 7-cyano-7-deazaguanine synthase [EC:6.3.4.20]
    6.3.4.21 nicotinate phosphoribosyltransferase
      K00763 pncB, NAPRT1; nicotinate phosphoribosyltransferase [EC:6.3.4.21]
    6.3.4.22 tRNAIle2-agmatinylcytidine synthase
      K06932 tiaS; tRNA(Ile2)-agmatinylcytidine synthase [EC:6.3.4.22]
    6.3.4.23 formate---phosphoribosylaminoimidazolecarboxamide ligase
      K06863 purP; 5-formaminoimidazole-4-carboxamide-1-(beta)-D-ribofuranosyl 5'-monophosphate synthetase [EC:6.3.4.23]
    6.3.4.24 tyramine---L-glutamate ligase
      K06914 mfnD; tyramine---L-glutamate ligase [EC:6.3.4.24]
    6.3.4.25 2-amino-2'-deoxyadenylo-succinate synthase
      K24972 purZ; 2-amino-2'-deoxyadenylo-succinate synthase [EC:6.3.4.25]
    6.3.4.26 guanidine carboxylase
      K01941 uca; urea/guanidine carboxylase [EC:6.3.4.6 6.3.4.26]
  6.3.5 Carbon-nitrogen ligases with glutamine as amido-N-donor
    6.3.5.1 NAD+ synthase (glutamine-hydrolysing)
      K01950 E6.3.5.1, NADSYN1, QNS1, nadE; NAD+ synthase (glutamine-hydrolysing) [EC:6.3.5.1]
    6.3.5.2 GMP synthase (glutamine-hydrolysing)
      K01951 guaA, GMPS; GMP synthase (glutamine-hydrolysing) [EC:6.3.5.2]
    6.3.5.3 phosphoribosylformylglycinamidine synthase
      K01952 PFAS, purL; phosphoribosylformylglycinamidine synthase [EC:6.3.5.3]
      K23264 purS; phosphoribosylformylglycinamidine synthase subunit PurS [EC:6.3.5.3]
      K23265 purQ; phosphoribosylformylglycinamidine synthase subunit PurQ / glutaminase [EC:6.3.5.3 3.5.1.2]
      K23269 purL; phosphoribosylformylglycinamidine synthase subunit PurL [EC:6.3.5.3]
      K23270 purSL; phosphoribosylformylglycinamidine synthase subunit PurSL [EC:6.3.5.3]
    6.3.5.4 asparagine synthase (glutamine-hydrolysing)
      K01953 asnB, ASNS; asparagine synthase (glutamine-hydrolysing) [EC:6.3.5.4]
    6.3.5.5 carbamoyl-phosphate synthase (glutamine-hydrolysing)
      K01954 K01954; carbamoyl-phosphate synthase [EC:6.3.5.5]
      K01955 carB, CPA2; carbamoyl-phosphate synthase large subunit [EC:6.3.5.5]
      K01956 carA, CPA1; carbamoyl-phosphate synthase small subunit [EC:6.3.5.5]
      K11540 CAD; carbamoyl-phosphate synthase / aspartate carbamoyltransferase / dihydroorotase [EC:6.3.5.5 2.1.3.2 3.5.2.3]
      K11541 URA2; carbamoyl-phosphate synthase / aspartate carbamoyltransferase [EC:6.3.5.5 2.1.3.2]
    6.3.5.6 asparaginyl-tRNA synthase (glutamine-hydrolysing)
      K02433 gatA, QRSL1; aspartyl-tRNA(Asn)/glutamyl-tRNA(Gln) amidotransferase subunit A [EC:6.3.5.6 6.3.5.7]
      K02434 gatB, PET112; aspartyl-tRNA(Asn)/glutamyl-tRNA(Gln) amidotransferase subunit B [EC:6.3.5.6 6.3.5.7]
      K02435 gatC, GATC; aspartyl-tRNA(Asn)/glutamyl-tRNA(Gln) amidotransferase subunit C [EC:6.3.5.6 6.3.5.7]
    6.3.5.7 glutaminyl-tRNA synthase (glutamine-hydrolysing)
      K02433 gatA, QRSL1; aspartyl-tRNA(Asn)/glutamyl-tRNA(Gln) amidotransferase subunit A [EC:6.3.5.6 6.3.5.7]
      K02434 gatB, PET112; aspartyl-tRNA(Asn)/glutamyl-tRNA(Gln) amidotransferase subunit B [EC:6.3.5.6 6.3.5.7]
